A biochemical reaction

## Equation
Enzyme N6-(dihydrolipoyl)lysine + ROOH <=> Enzyme N6-(lipoyl)lysine + H2O + ROH

## Compounds
- H2O (C00001, H2O)
- ROH (C01335, HOR)
- ROOH (C15498, HO2R)
- Enzyme N6-(lipoyl)lysine (C15972, C8H14NOS2R)
- Enzyme N6-(dihydrolipoyl)lysine (C15973, C8H16NOS2R)

## Substrate-product pairs
- Enzyme N6-(lipoyl)lysine / Enzyme N6-(dihydrolipoyl)lysine (RC00583)

Name of this reaction: lipoyl:hydroperoxide oxidoreductase
KEGG reaction R12603

## Enzymes
- lipoyl-dependent peroxiredoxin (EC 1.11.1.28)
